IL12A: pathway-derived functional interactions
Reactome functional interaction network. Organism: Homo sapiens.

IL12A acts on [activation, same complex, shared input] STAT1, STAT3, STAT4.
IL12A acts on [activation] LCK, NFKB2, RELB, STAT5A, STAT6.
IL12A inhibits (-) and is acted on by [activation, inhibition, same reaction] CD247, CD3D, CD3E, CD3G, TRAV3, TRB.
IL12A inhibits (-) and is acted on by [activation, inhibition] B2M, CD8A, CD8B, HLA-A.
IL12A is acted on by [activation] IL1B, NOS2.
IL12A is acted on by [catalysis] P4HB.
IL12A is functionally linked, without direction, to [activation, inhibition] VAMP7.
IL12A is functionally linked, without direction, to [same complex, same reaction, shared input] EBI3, IL27RA, IL6ST, JAK2, TYK2.
IL12A is functionally linked, without direction, to [same complex, shared input] CANX, IL12RB1, IL12RB2, JAK1, SOCS1, SPHK2.
IL12A is functionally linked, without direction, to [same reaction] CD4, HLA-DRA, HLA-DRB1, HLX, IFNG, IL18, IL18R1, IL18RAP, IL2, IL27, IL2RA, IL2RB, IL2RG, MAPK14, MTOR, RIPK2.
IL12A is inhibited by (-) [inhibition, same complex, shared input] IL12B.
IL12A is inhibited by (-) [inhibition] IL4.